# Bergaptene (DCF)
KEGG drug D07521
Also called: Bergapten; Pentaderm (TN)

Properties:
Formula: C12H8O4
Exact mass: 216.0423
Mol weight: 216.19

Efficacy:
Pigmentation agent

Classification:
Anatomical Therapeutic Chemical (ATC) classification > D DERMATOLOGICALS > D05 ANTIPSORIATICS > D05B ANTIPSORIATICS FOR SYSTEMIC USE > D05BA Psoralens for systemic use > D05BA03 Bergapten

Comment:
Psoralen derivative
Melanization
Same as: C01557
ATC code: D05BA03

Cross-references:
CAS: 484-20-8
PubChem: 51091844
ChEBI: 18293
LigandBox: D07521
J-GLOBAL: J12.563F
